Unlike the 20S proteasome, the subunits of the Immunoproteasome lack functional EpRE binding domains, and so cannot be regulated by Nrf2
The Immunoproteasome in Oxidative Stress, Aging, and Disease. Helen K. Johnston-Carey, et al. Crit Rev Biochem Mol Biol. ;51(4):268-281. PMC4968084, Figure 3

Unlike the 20S proteasome, the subunits of the Immunoproteasome lack functional EpRE binding domains, and so cannot be regulated by Nrf2. Instead, the Interferon gamma (IFNγ) pathway may be activated. When IFNγ is added to cells it triggers the activation of Jak1 and Jak2, resulting in the dimerization and phosphorylation of Stat1. Activation of Stat1 is also possible through oxidative stress, (without IFNγ addition) as hydrogen peroxide has been found to cause dimerization of Stat1. In turn, Stat1 translocates into the nucleus, where it binds to interferon-1 (IRF-1). Following translation, IRF-1 moves back into the nucleus to increase expression of the immunoproteasome subunits. A potential alternative route for Immunoproteasome regulation is through the NF-κB pathway. Upon an oxidative insult, Protein Kinase D (PKD) becomes phosphorylated, which acts to disassociate IκBα from NF-κB (the DNA binding domain protein dimers p50 and p65). In turn, IκBα is degraded by the proteasome and NF-κB can migrate into the nucleus where it may potentially interact with, and regulate the expression of, the Immunoproteasome subunits.

Automatic matches of the figure's words to Homo sapiens gene names (unchecked): IFNG, JAK1, JAK2, STAT1
